Organism: Homo sapiens
Category: Metabolic

## Description
Sodium ascorbate is a drug that is not metabolized by the human body as determined by current research and biotransformer analysis. Sodium ascorbate passes through the liver and is then excreted from the body mainly through the kidney.

## Proteins
Solute carrier organic anion transporter family member 1B1 (SLCO1B1, Q9Y6L6)

## Compounds and other labels in the diagram
Liver; Sodium

## References
PMID 29126136

Pathway: Sodium ascorbate Drug Metabolism (PW132248)